Organism: Mus musculus
Source: iPTMnet
Note: the organism is that of the substrates

Substrates (phosphorylation sites) (1):
- Srf (serum response factor): T155 (SIGNOR); PMID 12809504

Enzyme: Dmpk
